EC 2.1.3.8: lysine carbamoyltransferase (BRENDA)
Reaction: Carbamoyl phosphate + L-lysine = phosphate + L-Homocitrulline
Class: Transferases > Transferring one-carbon groups > Carboxy- and carbamoyltransferases
Synonyms: lysine transcarbamylase

Protein in Bos taurus: studied in [Hommes 1983]
Substrates and products in Bos taurus: carbamoyl phosphate + L-lysine -> phosphate + L-homocitrulline [Hommes 1983]
KM in Bos taurus: 6.3 mM for L-lysine (in mitochondrial extracts) [Hommes 1983]
Localisation in Bos taurus: mitochondrion [Hommes 1983]
Source tissue in Bos taurus: liver [Hommes 1983]
Names used in Bos taurus: lysine transcarbamylase (not identical with EC 2.1.3.3. ornithine carbamoyltransferase) [Hommes 1983]

Protein in Mus musculus / Rattus norvegicus: studied in [Carter 1984]
Localisation in Mus musculus / Rattus norvegicus: mitochondrion (localized outside the inner mitochondrial membrane) [Carter 1984]
Source tissue in Mus musculus / Rattus norvegicus: liver [Carter 1984]

References:
[Hommes 1983] Hommes, F.A.; Eller, A.G.; Scott, D.F.; Carte, A.L. Separation of ornithine and lysine activities of the ornithine-transcarbamylase-catalyzed reaction (1983), Enzyme, 29, 271-277.
[Carter 1984] Carter, A.L.; Eller, A.G.; Rufo, S.; Metoki, K.; Hommes, F.A. Further evidence for a separate enzymic entity for the synthesis of homocitrulline, distinct from the regular ornithine transcarbamylase (1984), Enzyme, 32, 26-36.